Diethylstilbestrol
Macaca mulatta, Comparative Toxicogenomics Database, MeSH D004054

Diethylstilbestrol affects the activity of protein:
- ESR1, ESR2 (PMID 15451043)
